vandetanib
organism not stated, Comparative Toxicogenomics Database, MeSH C452423

Vandetanib results in decreased activity of protein:
- EGFR, KDR (PMID 15604279)
- RET (PMID 16940797)
